A compound

## Properties
- Formula: C25H28O5
- Exact mass: 408.1937
- Mol weight: 408.49

## Classification
- Lipids > PK  Polyketides > PK12 Flavonoids > PK1214 Flavanones
- Phytochemical compounds > Flavonoids > Flavonoids > Flavanones

This compound is Abyssinone V.
KEGG compound C09319

## Cross-references
- CAS: 77263-11-7
- PubChem: 11510
- LIPIDMAPS: LMPK12140275
- KNApSAcK: C00000936
- NIKKAJI: J869.483D
